MNXR145938: all-trans-Pentaprenyl diphosphate transport, mitochondrial

Reaction: (2E,6E,10E,14E)-geranylfarnesyl diphosphate (MNXM732668) [side 1] = (2E,6E,10E,14E)-geranylfarnesyl diphosphate (MNXM732668) [side 2]
Mass and charge balanced. Transport between compartments.
Compounds:
- (2E,6E,10E,14E)-geranylfarnesyl diphosphate (MNXM732668; chebi:57907), C25H41O7P2, charge -3, SMILES CC(C)=CCC/C(C)=C/CC/C(C)=C/CC/C(C)=C/CC/C(C)=C/COP(=O)([O-])OP(=O)([O-])[O-]

The same reaction in each source database:
- ModelSEED rxn13376 (all-trans-Pentaprenyl diphosphate transport, mitochondrial; PENDPtm; all-trans-Pentaprenyl diphosphate transport): pendp [inside] = pendp [outside]
